A KEGG ortholog group

[Functional classification]
- KEGG Orthology (KO) > Brite Hierarchies > Protein families: genetic information processing > Ribosome biogenesis
- KEGG Orthology (KO) > Brite Hierarchies > RNA family > Non-coding RNAs
- Ribosome biogenesis > Related small nucleolar RNAs > Box C/D snoRNAs > SnoRNAs involved in processing reactions
- Non-coding RNAs > Small nucleolar RNA

Name of this ortholog: small nucleolar RNA SNORD36
KEGG ortholog K14874
Symbol: SNORD36, U36, SNR47

[Genes in model organisms]
- Homo sapiens (human): SNORD36C, SNORD36B, SNORD36A
- Mus musculus (house mouse): Gm57609, Gm57610, Gm24134, Gm22879, Gm57689
- Saccharomyces cerevisiae (budding yeast): SNR47
- Arabidopsis thaliana (thale cress): AT5G13225
- Rattus norvegicus (rat): Snord36bl1, Snord36al1, 120101983, Snord36c

[References]
- Gilley J and Fried M. Evolution of U24 and U36 snoRNAs encoded within introns of vertebrate rpL7a gene homologs: unique features of mammalian U36 variants. DNA Cell Biol 17:591-602 (1998) PMID:9703018
- Creamer TJ et al. Transcriptome-wide binding sites for components of the Saccharomyces cerevisiae non-poly(A) termination pathway: Nrd1, Nab3, and Sen1. PLoS Genet 7:e1002329 (2011) doi:10.1371/journal.pgen.1002329
